Automatic matches of the figure's words to Homo sapiens gene names (unchecked): UTP4, UTP18, IMP3, IMP4, UTP6, PWP2, TCOF1, NOP56, SNU13, NOP58, BMS1, NOB1, POLL, POLI, EMG1, NHP2, DKC1, NOP10, RMRP, RAN, NMD3, LSG1, DRG1

Caption: Up- and down-regulated genes of ko03008 KEGG pathway of in paired comparison of Gm-Ba vs. Gm. ko03008, ribosome biogenesis in eucaryotes. The genes with red or blue border in the figure were differentially expressed genes, where red and blue represents up- and down-regulated genes, respectively.
Paper: Digital gene expression profiling of the transcriptional response to Sclerotinia sclerotiorum and its antagonistic bacterium Bacillus amyloliquefaciens in soybean. Jianfeng Liu, et al. Front Microbiol. 2022;13:1025771. PMC9666723, F8
Pathway figure: Digital gene expression profiling of the transcriptional response to Sclerotinia sclerotiorum and its antagonistic bacterium Bacillus amyloliquefaciens in soybean
